UTP and CTP de novo biosynthesis
Organism: Saccharomyces cerevisiae S288C
Type: Gene Ontology causal activity model

Activities:
1. obsolete (d)CMP kinase activity, enabled by URA6 [automatically integrated combinatorial: GO_REF:0000123]
   ATP(4-) + uridine 5'-monophosphate(2-) => ADP(3-) + UDP(3-) [GO_REF:0000123]
   occurs in: cytosol [GO_REF:0000123]
   part of: 'de novo' pyrimidine nucleobase biosynthetic process [GO_REF:0000123]
   provides input for step 2 (YNK1 nucleoside diphosphate kinase activity) [automatically integrated combinatorial: GO_REF:0000123]
2. nucleoside diphosphate kinase activity, enabled by YNK1 [automatically integrated combinatorial: GO_REF:0000123]
   ATP(4-) + UDP(3-) => ADP(3-) + UTP(4-) [GO_REF:0000123]
   occurs in: cytosol [GO_REF:0000123]
   part of: 'de novo' pyrimidine nucleobase biosynthetic process [GO_REF:0000123]
   provides input for step 4 (URA8 CTP synthase activity) [automatically integrated combinatorial: GO_REF:0000123]; step 3 (URA7 CTP synthase activity) [automatically integrated combinatorial: GO_REF:0000123]
3. CTP synthase activity, enabled by URA7 [automatically integrated combinatorial: GO_REF:0000123]
   UTP(4-) + L-glutamine zwitterion + ATP(4-) + water => L-glutamate(1-) + hydron + hydrogenphosphate + ADP(3-) + CTP(4-) [GO_REF:0000123]
   occurs in: cytosol [GO_REF:0000123]
   part of: 'de novo' pyrimidine nucleobase biosynthetic process [GO_REF:0000123]
4. CTP synthase activity, enabled by URA8 [automatically integrated combinatorial: GO_REF:0000123]
   water + ATP(4-) + UTP(4-) + L-glutamine zwitterion => hydron + L-glutamate(1-) + CTP(4-) + hydrogenphosphate + ADP(3-) [GO_REF:0000123]
   occurs in: cytosol [GO_REF:0000123]
   part of: 'de novo' pyrimidine nucleobase biosynthetic process [GO_REF:0000123]

Gene products: URA6, URA7, URA8, YNK1